Pentose Phosphate Pathway in Thermotoga maritima MSB8
Subsystem of iLJ478, a genome-scale metabolic model of Thermotoga maritima MSB8. It holds 8 reactions and 9 genes.

1. Glucose 6-phosphate dehydrogenase (G6PDH2r), EC 1.1.1.363, 1.1.1.49
   D-Glucose 6-phosphate + NADP+ -> 6-phospho-D-glucono-1,5-lactone + H+ + NADPH  (cytosol)
   Genes: TM1155
   Rhea 15842, 15843; KEGG R00835; MetaNetX MNXR99907

2. 6-phosphogluconolactonase (PGL), EC 3.1.1.31
   6-phospho-D-glucono-1,5-lactone + H2O -> 6-Phospho-D-gluconate + H+  (cytosol)
   Genes: TM1154
   Rhea 12559, 12556; KEGG R02035; MetaNetX MNXR102539

3. Phosphogluconate dehydrogenase (GND), EC 1.1.1.44, 1.1.1.351
   6-Phospho-D-gluconate + NADP+ -> CO2 + NADPH + D-Ribulose 5-phosphate  (cytosol)
   Genes: TM0438
   Rhea 10116, 10117; KEGG R01528; MetaNetX MNXR100389

4. Ribulose 5-phosphate 3-epimerase (RPE), EC 5.1.3.1
   D-Ribulose 5-phosphate <-> D-Xylulose 5-phosphate  (cytosol)
   Genes: TM1718
   Rhea 13677, 13680; KEGG R01529; MetaNetX MNXR104083

5. Transketolase (TKT2), EC 2.2.1.1
   D-Erythrose 4-phosphate + D-Xylulose 5-phosphate <-> D-Fructose 6-phosphate + Glyceraldehyde 3-phosphate  (cytosol)
   Genes: TM1762 or (TM0953 and TM0954)
   Rhea 27627, 27628; KEGG R01830; MetaNetX MNXR104869

6. Transaldolase (TALA), EC 2.2.1.2
   Glyceraldehyde 3-phosphate + Sedoheptulose 7-phosphate <-> D-Erythrose 4-phosphate + D-Fructose 6-phosphate  (cytosol)
   Genes: TM0295
   Rhea 17056, 17055; KEGG R01827; MetaNetX MNXR104715

7. Transketolase (TKT1), EC 2.2.1.1
   Alpha-D-Ribose 5-phosphate + D-Xylulose 5-phosphate <-> Glyceraldehyde 3-phosphate + Sedoheptulose 7-phosphate  (cytosol)
   Genes: TM1762 or (TM0953 and TM0954)
   MetaNetX MNXR104868

8. Ribose-5-phosphate isomerase (RPI), EC 5.3.1.6
   Alpha-D-Ribose 5-phosphate <-> D-Ribulose 5-phosphate  (cytosol)
   Genes: TM1080
   MetaNetX MNXR104084